Regulon: Glycine regulon
Organism: Vibrio vulnificus CMCP6
Source: RegPrecise 3
Regulator type: RNA regulatory element
Size: 1 genes in 1 operons
Method: comparative genomics reconstruction; positions are relative to the first gene's start codon
Biological process: Glycine metabolism
Effector: Glycine
Regulator family: RF00504
Regulog: Glycine - Vibrionales

Regulated operons:
Operon glyP
  Element: TGAAGGCTACAGGAG... at -366 (score 29); CTCTGGAGAGAACCG... at -229 (score 64.6)
  glyP (VV1_2695): Sodium/glycine symporter GlyP
